1,5-anhydro-D-fructose reductase
KEGG ortholog K13981
Symbol: AKR1E2, AKR1CL2
EC: 1.1.1.263

Functional classification:
* KEGG Orthology (KO) > Not Included in Pathway or Brite > Unclassified: metabolism > Enzymes with EC numbers
* Enzymes > 1. Oxidoreductases > 1.1  Acting on the CH-OH group of donors > 1.1.1  With NAD+ or NADP+ as acceptor > 1.1.1.263  1,5-anhydro-D-fructose reductase

Genes in model organisms:
* Homo sapiens (human): AKR1E2
* Mus musculus (house mouse): Akr1e1
* Rattus norvegicus (rat): Akr1e2

Cross-references:
* GO: 0050571

References:
* Sakuma M et al. Purification and some properties of a hepatic NADPH-dependent reductase that specifically acts on 1,5-anhydro-D-fructose. J Biochem 123:189-93 (1998) PMID:9504428
* Nonneman DJ et al. Characterization of the aldo-keto reductase 1C gene cluster on pig chromosome 10: possible associations with reproductive traits. BMC Vet Res 2:28 (2006) doi:10.1186/1746-6148-2-28
